Systemic lupus erythematosus (SLE)-activated platelets induce endothelial cell activation via an interleukin-1B (IL-1B) pathway
Activated Platelets Induce Endothelial Cell Activation via an Interleukin-1β Pathway in Systemic Lupus Erythematosus. Sokha Nhek, et al. Arterioscler Thromb Vasc Biol. ;37(4):707-716. PMC5597960, F7

Systemic lupus erythematosus (SLE)-activated platelets induce endothelial cell activation via an interleukin-1β (IL-1β) pathway. A schematic pathway describing the activated platelet phenotype in SLE. These activated platelets are able to induce endothelial cell gene expression of adhesive and inflammatory genes via the IL-1β pathway. CVD indicates cardiovascular disease; ICAM-1, intercellular adhesion molecule 1; LPA, leukocyte–platelet aggregates; and MPA, monocyte–platelet aggregates.

Possible Homo sapiens genes, matched automatically to the figure's text: LPA, IL1B, ICAM1
